Tricarboxylic acid cycle in Salmonella schwarzengrund (strain CVM19633)

Class: Carbohydrate metabolism

Sub-pathway: succinate from succinyl-CoA (ligase route)
Step 1 of 1: Succinate--CoA ligase [ADP-forming] subunit beta, gene sucC (SeSA_A0894), UniProt B4TQ53, EC 6.2.1.5
  succinyl-CoA + ADP + phosphate => succinate + ATP + CoA [RHEA:17661]
  succinyl-CoA + GDP + phosphate => GTP + succinate + CoA [RHEA:22120]
  Cofactors: Mg(2+)
  Function: Succinyl-CoA synthetase functions in the citric acid cycle (TCA), coupling the hydrolysis of succinyl-CoA to the synthesis of either ATP or GTP and thus represents the only step of substrate-level phosphorylation in the TCA. The beta subunit provides nucleotide specificity of the enzyme and binds the substrate succinate, while the binding sites for coenzyme A and phosphate are found in the alpha subunit.
  Evidence for the pathway: by sequence model
